# C8x-C8y:*-S2a:C8x+C8y-C8x+C8y
KEGG reaction class RC03483 (atom-type changes at the reaction centre, the different atoms and the matched atoms)

Substrate-product pairs
  Hydroquinone / 2-(Glutathione-S-yl)-hydroquinone

Reactions
  2-(Glutathione-S-yl)-hydroquinone + Glutathione <=> Glutathione disulfide + Hydroquinone (R11659)
